MEN 11270
Homo sapiens, Comparative Toxicogenomics Database, MeSH C119318

Interactions in context:
- MEN 11270 binds to and results in decreased activity of BDKRB2 protein (PMID 10666510)
- MEN 11270 inhibits the reaction [FR 190997 binds to and results in increased activity of BDKRB2 protein] (PMID 15140628)
- MEN 11270 inhibits the reaction [KNG1 protein alternative form binds to and results in increased activity of BDKRB2 protein] (PMID 15140628)
